PPP1CC: innate immunity interactions
Curated in InnateDB. Organism: Homo sapiens.

Complex of 37 interactors (physical association). anti tag coimmunoprecipitation, epithelial cell, embryonic kidney cell line, PMID 21903422
MST1R interacts with PPP1CC (physical association). coimmunoprecipitation, gastric cancer cell, PMID 14505491
PPP1CC interacts with Stat3 (physical association). pull down, epithelial cell, embryonic kidney cell line, PMID 24013128
RAF1 physically interacts with PPP1CC (physical interaction). anti tag coimmunoprecipitation, fibroblast, kidney, PMID 12374792